ziyuglycoside I
Homo sapiens, Comparative Toxicogenomics Database, MeSH C484848

Ziyuglycoside I results in increased expression of protein:
- BAX, BBC3, TP53 (PMID 28960612)

Ziyuglycoside I results in increased activity of protein:
- CASP3, CASP9 (PMID 28960612)

Ziyuglycoside I results in decreased expression of protein:
- BCL2 (PMID 28960612)

Ziyuglycoside I results in decreased phosphorylation of protein:
- MDM2 (PMID 28960612)

Interactions in context:
- TP53 protein affects the reaction [ziyuglycoside I results in increased expression of BAX protein] (PMID 28960612)
- TP53 protein affects the reaction [ziyuglycoside I results in increased expression of BBC3 protein] (PMID 28960612)
- TP53 protein affects the reaction [ziyuglycoside I results in decreased expression of BCL2 protein] (PMID 28960612)
- TP53 protein affects the reaction [ziyuglycoside I results in increased activity of CASP3 protein] (PMID 28960612)
- TP53 protein affects the reaction [ziyuglycoside I results in increased activity of CASP9 protein] (PMID 28960612)
- ziyuglycoside I results in increased phosphorylation of and results in increased acetylation of TP53 protein (PMID 28960612)

Effects on cell and tissue processes:
- TP53 protein affects the reaction [ziyuglycoside I results in increased apoptotic process], in Eye, Cell Line, Tumor (PMID 28960612)
- ziyuglycoside I results in increased apoptotic process, in Eye, Cell Line, Tumor (PMID 28960612)
- ziyuglycoside I results in decreased cell population proliferation, in Eye, Cell Line, Tumor (PMID 28960612)
- ziyuglycoside I results in increased reactive oxygen species biosynthetic process, in Eye, Cell Line, Tumor (PMID 28960612)
- TP53 protein affects the reaction [ziyuglycoside I results in increased release of cytochrome c from mitochondria], in Eye, Cell Line, Tumor, Mitochondria (PMID 28960612)
- ziyuglycoside I results in increased release of cytochrome c from mitochondria, in Eye, Cell Line, Tumor, Mitochondria (PMID 28960612)
